bilobalide
Rattus norvegicus, Comparative Toxicogenomics Database, MeSH C073710

Bilobalide results in increased expression of mRNA:
- Cyp1a2, Cyp3a23-3a1 (PMID 18421621)
- Cyp2b1 (PMID 16258077)
- mt-Nd1 (PMID 11958534)

Bilobalide results in increased expression of protein:
- Cyp2b1, Cyp2b2 (PMID 18421621)

Bilobalide results in increased activity of protein:
- Cyp2e1 (PMID 18421621)

Interactions in context:
- bilobalide results in increased expression of and results in increased activity of CYP1A2 protein (PMID 18421621)
- bilobalide results in increased expression of and results in increased activity of CYP3A23-3A1 protein (PMID 18421621)
- bilobalide inhibits the reaction [Oxaliplatin promotes the reaction [Morphine results in increased expression of FOS protein]] (PMID 32319158)
- [SCH772984 co-treated with bilobalide] inhibits the reaction [Oxaliplatin promotes the reaction [Morphine results in increased expression of FOS protein]] (PMID 32319158)
- bilobalide inhibits the reaction [Oxaliplatin promotes the reaction [Morphine results in increased phosphorylation of MAPK1 protein]] (PMID 32319158)
- bilobalide inhibits the reaction [Oxaliplatin promotes the reaction [Morphine results in increased phosphorylation of MAPK3 protein]] (PMID 32319158)

Effects on cell and tissue processes:
- bilobalide results in decreased aerobic electron transport chain, in PC12 Cells (PMID 11958534)
